Source: MetaCyc pathway diagram

Processes:
1. gln + PRPP + H2O <=> glu + 5-phospho-β-D-ribosylamine + diphosphate
   catalysed by: Ade4 (needs or is activated by Mg2+) (inhibited by ITP, GTP, Ca2+, ADP, ATP, Zn2+, Co2+, Fe2+, AMP); ATase; Ade4 (needs or is activated by Mg2+) (inhibited by Co2+, ATP, AMP, ITP, GTP, Ca2+, Fe2+, Zn2+, ADP); PurF (needs or is activated by GTP, GDP, Mg2+) (inhibited by L-2-amino-4-oxo-5-chloropentanoate, p-mercuribenzoate, IMP, GMP, iodoacetamide, XMP, ADP, AMP, 6-diazo-5-oxonorleucine)
2. gly + 5-phospho-β-D-ribosylamine + ATP => ADP + GAR + phosphate + H+
   catalysed by: bifunctional purine biosynthetic protein ADE5,7 (needs or is activated by K+, Mg2+) (inhibited by AMP); GART [cytoplasm]; PurD (inhibited by 5-phospho-β-D-ribosylamine, adenosine 5'[β,γ-methylene]triphosphate, β-alanine)
3. a 10-formyltetrahydrofolate + GAR <=> FGAR + H+ + a tetrahydrofolate
   catalysed by: GART [cytoplasm]; PurN (inhibited by N10-formyl-2,4-diaminodideazafolate, N10-(bromoacetyl)-5,8-dideazafolate, β-thiogardideazafolate); Ade8
4. gln + H2O + FGAR + ATP => ADP + FGAM + phosphate + H+ + glu
   catalysed by: PurL; Ade6 [cytoplasm]; FGAMS [cytoplasm]
5. ATP + FGAM => ADP + H+ + AIR + phosphate
   catalysed by: bifunctional purine biosynthetic protein ADE5,7 (needs or is activated by K+, Mg2+) (inhibited by AMP); PurM (needs or is activated by K+, Mg2+) (inhibited by AIR, ADP, phosphate); GART [cytoplasm]

The pathway described above is: 5-aminoimidazole ribonucleotide biosynthesis I

Identifier: PWY-6121
